TRPS1 (trichorhinophalangeal syndrome I)
Signalling relations curated in SPIKE. Organism: Homo sapiens.

Upstream: MIR372 inhibits (-) TRPS1. Luciferase activity assay [Li 2009, PMID 19229866]
Upstream: MIR302D inhibits (-) TRPS1. Luciferase activity assay [Li 2009, PMID 19229866]
Interacts with: RNF4 (Y2H) [PMID 12885770]